Enantioselective Cytotoxicity Profile of o,p’-DDT in PC 12 Cells
Enantioselective Cytotoxicity Profile of o,p’-DDT in PC 12 Cells. Meirong Zhao, et al. PLoS One. 2012;7(8):e43823. PMC3427172, F6

The red arrowheads indicate the more significant upregulation of apoptosis-related molecules induced by R-form than that of S-form. Reactive oxygen species (ROS), Heat shock proteins (HSPs), Lactate dehydrogenase (LDH), Superoxide dismultase (SOD), Malondialdehyde (MDA).
